MYBPC1: pathway-derived functional interactions
Reactome functional interaction network. Organism: Homo sapiens.

MYBPC1 is acted on by [catalysis, same complex, shared input] MYH3, MYH6, MYH8, MYL1, MYL2, MYL3, MYL4.
MYBPC1 is functionally linked, without direction, to [same complex] ACTN2, ACTN3, DES, DMD, NEB, TCAP, TMOD1, TNNC1, TNNC2, TNNI1, TNNI2, TNNI3, TNNT1, TNNT2, TNNT3, TPM1, TPM2, TPM3, TPM4, TTN, VIM.